Histidine Metabolism in Blattabacterium cuenoti
Subsystem of González-Domenech2012_MetabolicNetwork_iCG238 (BioModels MODEL1110130000), a genome-scale metabolic model of Blattabacterium cuenoti. It holds 10 reactions and 9 genes.

1. phosphoribosylpyrophosphate synthetase (PRPPS), EC 2.7.6.1
   ATP_C10H12N5O13P3 + alpha-D-Ribose 5-phosphate_C5H9O8P => AMP_C10H12N5O7P + H+_H + 5-Phospho-alpha-D-ribose 1-diphosphate_C5H8O14P3  (cytosol)
   Genes: BLBBGE_497

2. ATP phosphoribosyltransferase (ATPPRT), EC 2.4.2.17
   ATP_C10H12N5O13P3 + 5-Phospho-alpha-D-ribose 1-diphosphate_C5H8O14P3 => Diphosphate_HO7P2 + 1-(5-Phosphoribosyl)-ATP  (cytosol)
   Genes: BLBBGE_433

3. phosphoribosyl-ATP pyrophosphatase (PRATPP), EC 3.6.1.31
   H2O_H2O + 1-(5-Phosphoribosyl)-ATP => H+_H + Diphosphate_HO7P2 + 1-(5-Phosphoribosyl)-AMP  (cytosol)
   Genes: BLBBGE_440

4. phosphoribosyl-AMP cyclohydrolase (PRAMPC), EC 3.5.4.19
   H2O_H2O + 1-(5-Phosphoribosyl)-AMP => 1-(5-Phosphoribosyl)-5-[(5-phosphoribosylamino)methylideneamino]imidazole-4-carboxamide  (cytosol)
   Genes: BLBBGE_440

5. _1-(5-phosphoribosyl)-5-[(5-phosphoribosylamino)methylideneamino)imidazole-4-carboxamide isomerase (irreversible) (PRMICIi), EC 5.3.1.16
   1-(5-Phosphoribosyl)-5-[(5-phosphoribosylamino)methylideneamino]imidazole-4-carboxamide => 5-[(5-phospho-1-deoxyribulos-1-ylamino)methylideneamino]-1-(5-phosphoribosyl)imidazole-4-carboxamide  (cytosol)
   Genes: BLBBGE_438

6. Imidazole-glycerol-3-phosphate synthase (IG3PS), EC 2.4.2.-, 4.1.3.-, 4.3.2.
   L-Glutamine_C5H10N2O3 + 5-[(5-phospho-1-deoxyribulos-1-ylamino)methylideneamino]-1-(5-phosphoribosyl)imidazole-4-carboxamide => 5-Amino-1-(5-Phospho-D-ribosyl)imidazole-4-carboxamide + D-erythro-1-(Imidazol-4-yl)glycerol 3-phosphate_C6H9N2O6P + L-Glutamate_C5H8NO4 + H+_H  (cytosol)
   Genes: BLBBGE_437 and BLBBGE_439

7. imidazoleglycerol-phosphate dehydratase (IGPDH), EC 4.2.1.19
   D-erythro-1-(Imidazol-4-yl)glycerol 3-phosphate_C6H9N2O6P => H2O_H2O + 3-(Imidazol-4-yl)-2-oxopropyl phosphate_C6H7N2O5P  (cytosol)
   Genes: BLBBGE_436

8. histidinol dehydrogenase (HISTD), EC 1.1.1.23
   H2O_H2O + L-Histidinol_C6H12N3O + 2 Nicotinamide adenine dinucleotide_C21H26N7O14P2 => 3 H+_H + L-Histidine_C6H9N3O2 + 2 Nicotinamide adenine dinucleotide - reduced_C21H27N7O14P2  (cytosol)
   Genes: BLBBGE_434

9. histidinol-phosphatase (HISTP), EC 3.1.3.15
   H2O_H2O + L-Histidinol phosphate_C6H11N3O4P => L-Histidinol_C6H12N3O + Phosphate_HO4P  (cytosol)
   Genes: BLBBGE_436

10. histidinol-phosphate transaminase (HSTPT), EC 2.6.1.9
   L-Glutamate_C5H8NO4 + 3-(Imidazol-4-yl)-2-oxopropyl phosphate_C6H7N2O5P <=> 2-Oxoglutarate + L-Histidinol phosphate_C6H11N3O4P  (cytosol)
   Genes: BLBBGE_435